N1a-N1b:*-C6a:C1b-C1b
KEGG reaction class RC01288 (atom-type changes at the reaction centre, the different atoms and the matched atoms)

Substrate-product pairs:
  N-(Carboxyaminomethyl)urea / N-(Aminomethyl)urea

Reactions:
  N-(Carboxyaminomethyl)urea <=> N-(Aminomethyl)urea + CO2 (R05171)
